Hepatitis
Organism: Homo sapiens
Source: DisGeNet, disease

Members (15):
ALB, ATP7B, CAT, ENPP2, F2R, FASLG, GNMT, GZMB, HMOX1, IFNG, INS, KEAP1, PARP1, SPARC, TF